Target: TACC3
Organism: Homo sapiens
Identifier: Q9Y6A5
Protein name: Transforming acidic coiled-coil-containing protein 3

Regulation collected from pathway and interaction resources:
- AURKA (Aurora kinase A) activates TACC3 [HINT, HPRD, Lit-BM-17, NCI-PID, PhosphoPoint, PhosphoSite, RLIMS-P, SIGNOR, Sparser, Wang, iPTMnet, phosphoELM; PMID 14602875, 29510984, 33961781, 16172205, 26186194, 21297582, 30344944, 31932847, 15687499, 17060449, 17545617, 20566684, 22294613, 23861900, 23918938, 25596274, 26090906, 26134678, 31823729, 33280275]
- hsa-miR-152-3p targets the mRNA of TACC3 [miRTarBase; PMID 23174883]
- hsa-miR-24-3p targets the mRNA of TACC3 [miRTarBase; PMID 23174883]
- hsa-miR-425-5p targets the mRNA of TACC3 [miRTarBase; PMID 23174883]
- Phosphorylation at Ser34 by AURKA [KEA, RLIMS-P, SIGNOR, Sparser; PMID 14602875, 16172205, 26134678, 31823729, 33280275]
- Phosphorylation at Ser552 by AURKA [KEA, SIGNOR, Sparser; PMID 14602875, 16172205, 26134678, 31823729, 33280275]
- Phosphorylation at Ser558 by AURKA [HPRD, KEA, NCI-PID, PhosphoSite, RLIMS-P, SIGNOR, Sparser, phosphoELM; PMID 14602875, 16172205, 15687499, 17060449, 17545617, 20566684, 22294613, 23861900, 23918938, 25596274, 26090906, 26134678, 31823729, 33280275]
- Binding partners, no direction known: CEP55 [HINT, IntAct; PMID 33961781, 27107012]; CIB3 [HuRI, IntAct; PMID 25416956, 32296183]; CKAP5 [HINT, IntAct, Wang; PMID 21297582, 26496610, 33961781]; FZR1 [BioGRID, Lit-BM-17; PMID 25375378, 19823035]; KIZ [HuRI, IntAct; PMID 25416956, 32296183]; KLHL38 [HuRI, IntAct; PMID 32296183]; NDEL1 [HINT, HuRI, Wang; PMID 17060449]; TBC1D22B [HuRI, IntAct; PMID 25416956, 29892012, 32296183]

Intercellular roles and location: intracellular